Relations of Homo sapiens MCHR2 in Comparative Toxicogenomics Database, through Pathway Commons
Pathway Commons computed the links between genes from records about chemicals. Many just mean that two genes share a chemical or a treatment in the cited papers.

MCHR2 is affected by 4,4'-sulfonyldiphenol [PMID 31601247]; CGP 52608 [PMID 28238834]; aflatoxin B1 [PMID 27153756, 30157460]; benzo[a]pyrene [PMID 22316170, 27901495]; paracetamol [PMID 26690555]; valproic acid [PMID 29154799].
MCHR2 is in a complex with RORA.